Automatic matches of the figure's words to Homo sapiens gene names (unchecked): MSC, LRP5, CTNNB1, SOST

Caption: Schematic representation of therapeutic approaches for osteogenesis imperfecta. (1) Bisphosphonates inhibit osteoclastic function. (2) Denosumab links RANKL, preventing the interaction with its receptor, RANK, on osteoclasts and osteoclasts precursors leading to inhibition of osteoclast formation and function. (3) Scl-Ab prevents binding of sclerostin to LRP5/6 and Frizzled coreceptors, thus inhibition of the Wnt/β-catenin signaling pathway. (4) Fresolimumab links TGF-β leading to beneficiary effects in bone remodeling. BPs, denosumab, and fresolimumab decrease bone resorption. Anti-sclerostin and fresolimumab increase bone formation.BPs, bisphosphonates; Fzld, Frizzled; HSC, hematopoietic stem cells; MSC, mesenchymal stroma cells; OPG, osteoprotegerin; RANK, receptor activator of nuclear factor κB; RANKL, receptor activator of nuclear factor κB ligand; Slc-Ab, sclerostin Antibodies; TGF-β, transforming growth factor-beta.
Paper: New perspectives on the treatment of skeletal dysplasia. Pauline Marzin, et al. Ther Adv Endocrinol Metab. 2020;11:2042018820904016. PMC7054735, Figure 1
Pathway figure: Therapeutic approaches for osteogenesis imperfecta
